alpha-D-Kdo-(2->6)-tetra-acylated lipid A (H. pylori) (cpd46732) in ModelSEED biochemistry

formula C90H169N3O26P, charge -1, mass 1740.303; SMILES CCCCCCCCCCCCCCCCCC(=O)O[C@H](CCCCCCCCCCCCC)CC(=O)N[C@H]1[C@H](OC[C@H]2O[C@H](OP(=O)([O-])OCC[NH3+])[C@H](NC(=O)C[C@H](O)CCCCCCCCCCCCCCC)[C@@H](OC(=O)C[C@H](O)CCCCCCCCCCCCC)[C@@H]2O)O[C@H](CO[C@]2(C(=O)[O-])C[C@@H](O)[C@@H](O)[C@@H]([C@H](O)CO)O2)[C@@H](O)[C@@H]1O; InChIKey SKZWECWRGITHFP-OMQAEXHOSA-M

MetaCyc CPD2DNV-13

Formed in:
- H2O + alpha-D-Kdo-(2->6)-4'-dephospho-1-PEtN-lipid A (H. pylori) => H+ + alpha-D-Kdo-(2->6)-tetra-acylated lipid A (H. pylori) + (3R)-3-(tetradecanoyloxy)octadecanoate (rxn59164)
Consumed in:
- ADP-L-glycero-D-manno-heptose + alpha-D-Kdo-(2->6)-tetra-acylated lipid A (H. pylori) <=> ADP + H+ + alpha-Hep-(1->5)-tetra-acylated lipid A (H. pylori) (rxn60144)